Hepatoma, Novikoff
Organism: Homo sapiens
Source: DisGeNet, disease

Members (59):
AFP, ALAS2, APOA4, APOC2, ATP7A, ATP7B, BAK1, BBC3, BCL2, BCL2L1, CCND1, CCNDBP1, CD63, CDH1, CP, CTNNB1, CXCL9, CYP1A2, CYP2E1, ENO2, F12, FOXM1, GJB1, GLUL, GRP, GSTP1, HGF, HRAS, IL6, JAK2, KDR, KRAS, MAPK1, MAPK3, MET, MFGE8, MPEG1, MYC, NR1I3, PML, PPAT, PRDX1, RB1, RGN, RRAS2, SLC31A1, SOCS1, SOX4, SPP1, SQLE
STAT3, TEK, TGFA, TGFB1, TK1, TNF, TNFRSF10B, TP53, TSC22D1